mmu-miR-30d-5p
Mus musculus, miRTarBase

Content: experimentally tested microRNA to target interactions; genes are those of the organism named

Repressed targets with strong evidence (3):
- Map4k4 (mitogen-activated protein kinase kinase kinase kinase 4): Luciferase reporter assay, Western blot (site UUUGCAUCGGAGGAAAUGUUUACA, UUGCAAGCCAGGAAAUUAGACAU); PMID 22733810
- Mtdh (metadherin): Immunofluorescence, Luciferase reporter assay, qRT-PCR, Western blot (site UACAACAGUUACCUGUUUACAA); PMID 27882943
- Bdnf (brain derived neurotrophic factor): ELISA, Luciferase reporter assay, Microarray, qRT-PCR; PMID 20921386

Weak evidence from HITS-CLIP, PMID 19536157 (2):
- Tnrc6b (trinucleotide repeat containing 6b)
- Wdr89 (WD repeat domain 89)

Weak evidence from HITS-CLIP, PMID 21258322 (5):
Cd300a, Zfp9, Lpar3, Trp53rkb, Csf1

Weak evidence from HITS-CLIP, PMID 23142080 (9):
Ing1 Camk4 Tbc1d5 Ptrhd1 Serpine1 Cdk13 Slc16a1 Fam227a Cep170b

Weak evidence from HITS-CLIP, PMID 23597149 (2):
- Il18r1 (interleukin 18 receptor 1)
- Reep4 (receptor accessory protein 4)

Weak evidence from HITS-CLIP, PMID 25083871 (18):
Amer1, Dpy19l1, Eno2, Gskip, Hoxb3, Ice2, Ints12, Mesd, Nfatc3, Pgr, Pigh, Rrad, Six4, Strip1, Tomm70a, Wdr44, Zfp446, Zfp711
